(R)-3,3-Dimethylmalate
KEGG compound C01088

Properties:
- Formula: C6H10O5
- Exact mass: 162.0528
- Mol weight: 162.14

Reactions:
- (R)-3,3-Dimethylmalate + NAD+ <=> 3-Methyl-2-oxobutanoic acid + CO2 + NADH + H+ (R01211, EC 1.1.1.84)
- (R)-4-Dehydropantoate + NAD+ + H2O <=> (R)-3,3-Dimethylmalate + NADH + H+ (R03198, EC 1.2.1.33)

Pathways:
- Pantothenate and CoA biosynthesis (map00770)

Cross-references:
- PubChem: 4323
- ChEBI: 15587
- J-GLOBAL: J2.366.630H
